# GA2
KEGG glycan G00123
Also called: (Gal)1 (GalNAc)1 (Glc)1 (Cer)1

Properties
* Mass: 527.5 (Cer)
* Composition: (Gal)1 (GalNAc)1 (Glc)1 (Cer)1

Pathways
* Glycosphingolipid biosynthesis - ganglio series (map00604)
* Metabolic pathways (map01100)

Networks
* Sphingolipid degradation (nt06014)

Classification
* Lipids > SP  Sphingolipids > SP05 Neutral glycosphingolipids > SP0503 GalNAcbeta1-4Galbeta1-4Glc- (Ganglio series)

Comment
* Same as: C06135

References
* Umeda M et al. The occurrence of anti-3-fucosyllactosamine antibodies and their cross-reactive idiotopes in preimmune and immune mouse sera. J Immunol 137:3264-9 (1986) PMID:2430018
